Curated chemical-gene interactions, Comparative Toxicogenomics Database
Organism: Homo sapiens

The compound affects the expression of mRNA:
- CREB1, NFKB1 (PMID 20385217)

The compound results in increased expression of mRNA:
- TNF (PMID 20385217)

Compound: 2,4-dinitrobenzenesulfonic acid (MeSH C001073)
